Abeta42-TPPP complex
Homo sapiens, CORUM

TPPP/p25 was identified as an interacting partner of the soluble Abeta (42) oligomers as major risk factors for Alzheimer disease. Abeta(42) tightly bound to TPPP/p25 caused an aberrant protein aggregation by inhibiting the physiologically relevant TPPP/p25-derived microtubule assembly. These intracellular pathological-like TPPP/p25-beta-amyloid aggregates may form bridge to conjoin synucleopathies with other neuropathologies (PMID: 21832049).

Synonyms: Amyloid beta protein (42) - p25 complex
Functions: amyloid-beta binding; microtubule polymerization; regulation of synaptic plasticity
Disease: soluble Abeta oligomers are risk factors for Alzheimer disease
Cell line: recombinantly expressed human proteins
Purification: coimmunoprecipitation; western blot
Reference: PMID 21832049

Subunits (2):
- APP (amyloid beta precursor protein): Amyloid-beta precursor protein
- TPPP (tubulin polymerization promoting protein): Tubulin polymerization-promoting protein
